# Thr_leader regulon

Organism: Vibrio shilonii AK1
Source: RegPrecise 3
Regulator type: RNA regulatory element
Size: 3 genes in 1 operons
Method: comparative genomics reconstruction; positions are relative to the first gene's start codon

Regulated operons:
- thrA-thrB-thrC. Element: CGTAGTAATGACCAC... at -144 (score 64.3). Genes: thrA (VSAK1_14022): Aspartokinase (EC 2.7.2.4) / Homoserine dehydrogenase (EC 1.1.1.3); thrB (VSAK1_14027): Homoserine kinase (EC 2.7.1.39); thrC (VSAK1_14032): Threonine synthase (EC 4.2.3.1).

Biological process: Threonine biosynthesis
Regulator family: RF00506
Regulog: Thr_leader - Vibrionales
